Organism: Homo sapiens

Regulation collected from pathway and interaction resources:
MYC (Myc proto-oncogene protein) activates [this gene product] [SPIKE; PMID 17093053]
AR (Androgen receptor) regulates transcription of [this gene product] [HTRIdb; PMID 20610535]
Binding partners, no direction known: NMT1 [HINT, HuRI, IntAct; PMID 26621918, 33961781, 32296183]; NMT2 [HINT, HuRI, IntAct; PMID 26621918, 33961781, 32296183]

Intercellular roles and location: intracellular
NetPath pathways: T Cell Receptor (TCR)

Target: ACBD6
Identifier: Q9BR61
Protein name: Acyl-CoA-binding domain-containing protein 6